A lipid-related gene of Caenorhabditis elegans (LIPID MAPS Proteome Database).

Similarity: Belongs to the AAA ATPase family.
GO function: ATP binding (IEA)
GO process: lipid storage (IMP)
Domains: AAA+ ATPase domain; ATPase, AAA-type, conserved site; ATPase, AAA-type, core; P-loop containing nucleoside triphosphate hydrolase

This is mac-1, Protein MAC-1 (Caenorhabditis elegans).